Urea
Organism: Homo sapiens

Receptors in cell-cell communication lists:
SLC14A1 (Urea transporter 1): listed by MEBOCOST; metabolite transporter
SLC14A2 (Urea transporter 2): listed by MEBOCOST; metabolite transporter
SLC5A1 (Sodium/glucose cotransporter 1): listed by MEBOCOST; metabolite transporter
SLC5A5 (Sodium/iodide cotransporter): listed by MEBOCOST; metabolite transporter